Relations of Homo sapiens H4C12 in NCI Pathway Interaction Database, through Pathway Commons
The pairs below are inferred automatically from reactions and complexes. Any citations are for those, not for the pair itself.

H4C12 has its state changed by HDAC10 [PMID 8843877, 9139820, 9150135, 9150137, 9651585, 9790534 and 51 more]; HDAC9.